MNXR159944: O-antigen group O:41 polymerase yielding a short O antigen length (15 repeat units)

Reaction: Periplasmic O antigen group O:41 polysaccharide with a long chain length (25 repeat units) (MNXM1092335) + 4 undecaprenyl diphosphate (MNXM1364680) = 5 Periplasmic O antigen group O:41 polysaccharide with a short chain length (15 repeat units) (MNXM1094376)
Not balanced or not checked.
Compounds:
- Periplasmic O antigen group O:41 polysaccharide with a long chain length (25 repeat units) (MNXM1092335; biggM:OA41_ST)
- undecaprenyl diphosphate (MNXM1364680; chebi:53042), C55H92O7P2, charge 0, SMILES CC(C)=CCCC(C)=CCCC(C)=CCCC(C)=CCCC(C)=CCCC(C)=CCCC(C)=CCCC(C)=CCCC(C)=CCCC(C)=CCCC(C)=CCOP(=O)(O)OP(=O)(O)O
- Periplasmic O antigen group O:41 polysaccharide with a short chain length (15 repeat units) (MNXM1094376; biggM:udcdpglcnac_a1_3_quinac_a1_3_glc_b1_4_man)

The same reaction in each source database:
- BiGG OA41PST (O-antigen group O:41 polymerase yielding a short O antigen length (15 repeat units)): 4 Undecaprenyl diphosphate + Periplasmic O antigen group O:41 polysaccharide with a long chain length (25 repeat units) = 5 Periplasmic O antigen group O:41 polysaccharide with a short chain length (15 repeat units)
